Module: Phylloquinone biosynthesis, chorismate (+ phytyl-PP) => phylloquinol
KEGG module M00932
Class: Pathway modules > Metabolism of cofactors and vitamins > Cofactor and vitamin metabolism

[Reaction steps]
(1) Chorismate => Isochorismate. Chorismate <=> Isochorismate (R01717, EC 5.4.4.2); catalysed by menaquinone-specific isochorismate synthase (menF, K02552), isochorismate synthase / 2-succinyl-5-enolpyruvyl-6-hydroxy-3-cyclohexene-1-carboxylate synthase / 2-succinyl-6-hydroxy-2,4-cyclohexadiene-1-carboxylate synthase / o-succinylbenzoate synthase (PHYLLO, K14759). Genes: Arabidopsis ICS2, EDS16, PHYLLO; E. coli menF.
(2) Isochorismate => 2-Succinyl-5-enolpyruvyl-6-hydroxy-3-cyclohexene-1-carboxylate. Isochorismate + 2-Oxoglutarate <=> 2-Succinyl-5-enolpyruvyl-6-hydroxy-3-cyclohexene-1-carboxylate + CO2 (R08165, EC 2.2.1.9); catalysed by 2-succinyl-5-enolpyruvyl-6-hydroxy-3-cyclohexene-1-carboxylate synthase (menD, K02551), isochorismate synthase / 2-succinyl-5-enolpyruvyl-6-hydroxy-3-cyclohexene-1-carboxylate synthase / 2-succinyl-6-hydroxy-2,4-cyclohexadiene-1-carboxylate synthase / o-succinylbenzoate synthase (PHYLLO, K14759). Genes: Arabidopsis PHYLLO; E. coli menD.
(3) 2-Succinyl-5-enolpyruvyl-6-hydroxy-3-cyclohexene-1-carboxylate => (1R,6R)-6-Hydroxy-2-succinylcyclohexa-2,4-diene-1-carboxylate. 2-Succinyl-5-enolpyruvyl-6-hydroxy-3-cyclohexene-1-carboxylate <=> (1R,6R)-6-Hydroxy-2-succinylcyclohexa-2,4-diene-1-carboxylate + Pyruvate (R08166, EC 4.2.99.20); catalysed by 2-succinyl-6-hydroxy-2,4-cyclohexadiene-1-carboxylate synthase (menH, K08680), isochorismate synthase / 2-succinyl-5-enolpyruvyl-6-hydroxy-3-cyclohexene-1-carboxylate synthase / 2-succinyl-6-hydroxy-2,4-cyclohexadiene-1-carboxylate synthase / o-succinylbenzoate synthase (PHYLLO, K14759). Genes: Arabidopsis PHYLLO; E. coli menH.
(4) (1R,6R)-6-Hydroxy-2-succinylcyclohexa-2,4-diene-1-carboxylate => 2-Succinylbenzoate. 2-Succinylbenzoate + H2O <=> (1R,6R)-6-Hydroxy-2-succinylcyclohexa-2,4-diene-1-carboxylate (R04031, EC 4.2.1.113); catalysed by o-succinylbenzoate synthase (menC, K02549), isochorismate synthase / 2-succinyl-5-enolpyruvyl-6-hydroxy-3-cyclohexene-1-carboxylate synthase / 2-succinyl-6-hydroxy-2,4-cyclohexadiene-1-carboxylate synthase / o-succinylbenzoate synthase (PHYLLO, K14759). Genes: Arabidopsis PHYLLO; E. coli menC.
(5) 2-Succinylbenzoate => 2-Succinylbenzoyl-CoA. ATP + 2-Succinylbenzoate + CoA <=> AMP + Diphosphate + 2-Succinylbenzoyl-CoA (R04030, EC 6.2.1.26); catalysed by o-succinylbenzoate---CoA ligase (menE, K01911), o-succinylbenzoate---CoA ligase (AAE14, K14760). Genes: Arabidopsis AAE14; E. coli menE.
(6) 2-Succinylbenzoyl-CoA => 1,4-Dihydroxy-2-naphthoyl-CoA. 2-Succinylbenzoyl-CoA <=> 1,4-Dihydroxy-2-naphthoyl-CoA + H2O (R07263, EC 4.1.3.36); catalysed by naphthoate synthase (menB, K01661). Genes: Arabidopsis ECHID; E. coli menB.
(7) 1,4-Dihydroxy-2-naphthoyl-CoA => 1,4-Dihydroxy-2-naphthoate. 1,4-Dihydroxy-2-naphthoyl-CoA + H2O <=> 1,4-Dihydroxy-2-naphthoate + CoA (R07262, EC 3.1.2.28); catalysed by 1,4-dihydroxy-2-naphthoyl-CoA hydrolase (K12073), 1,4-dihydroxy-2-naphthoyl-CoA hydrolase (menI, DHNAT, K19222). Genes: Arabidopsis DHNAT1, DHNAT2; E. coli menI.
(8) 1,4-Dihydroxy-2-naphthoate => 2-Carboxy-1,4-naphthoquinone. 1,4-Dihydroxy-2-naphthoate <=> 2-Carboxy-1,4-naphthoquinone (R12254).
(9) 2-Carboxy-1,4-naphthoquinone + Phytyl diphosphate => 2-Phytyl-1,4-naphthoquinone. Phytyl diphosphate + 2-Carboxy-1,4-naphthoquinone <=> 2-Phytyl-1,4-naphthoquinone + Diphosphate + CO2 (R12255, EC 2.5.1.130); catalysed by 2-carboxy-1,4-naphthoquinone phytyltransferase (ABC4, menA, K23094). Genes: Arabidopsis ABC4.
(10) 2-Phytyl-1,4-naphthoquinone => Demethylphylloquinol. 2-Phytyl-1,4-naphthoquinone + NADPH + H+ <=> Demethylphylloquinol + NADP+ (R11061, EC 1.6.5.12); catalysed by demethylphylloquinone reductase (NDC1, ndbB, K17872). Genes: Arabidopsis NDC1.
(11) Demethylphylloquinol => Phylloquinol. Demethylphylloquinol + S-Adenosyl-L-methionine <=> Phylloquinol + S-Adenosyl-L-homocysteine (R04994, EC 2.1.1.329); catalysed by demethylphylloquinol methyltransferase (MENG, menG, K23095). Genes: Arabidopsis MENG.

[Required orthologs, block by block]
(1) [menaquinone-specific isochorismate synthase (menF, K02552), then 2-succinyl-5-enolpyruvyl-6-hydroxy-3-cyclohexene-1-carboxylate synthase (menD, K02551), then 2-succinyl-6-hydroxy-2,4-cyclohexadiene-1-carboxylate synthase (menH, K08680), then o-succinylbenzoate synthase (menC, K02549)] or isochorismate synthase / 2-succinyl-5-enolpyruvyl-6-hydroxy-3-cyclohexene-1-carboxylate synthase / 2-succinyl-6-hydroxy-2,4-cyclohexadiene-1-carboxylate synthase / o-succinylbenzoate synthase (PHYLLO, K14759)
(2) o-succinylbenzoate---CoA ligase (menE, K01911) or o-succinylbenzoate---CoA ligase (AAE14, K14760)
(3) naphthoate synthase (menB, K01661)
(4) 1,4-dihydroxy-2-naphthoyl-CoA hydrolase (menI, DHNAT, K19222) or 1,4-dihydroxy-2-naphthoyl-CoA hydrolase (K12073)
(5) 2-carboxy-1,4-naphthoquinone phytyltransferase (ABC4, menA, K23094)
(6) demethylphylloquinone reductase (NDC1, ndbB, K17872)
(7) demethylphylloquinol methyltransferase (MENG, menG, K23095)

[Logical definition]
((K02552 K02551 K08680 K02549),K14759) (K01911,K14760) K01661 (K19222,K12073) K23094 K17872 K23095

[Organisms with the complete set]
  234 genomes: Plants 155, Bacteria 79
  Including Arabidopsis thaliana (thale cress)

[Pathways]
  Ubiquinone and other terpenoid-quinone biosynthesis (map00130)
  Metabolic pathways (map01100)
  Biosynthesis of secondary metabolites (map01110)
  Biosynthesis of cofactors (map01240)

[References]
  Widhalm JR et al. A dedicated thioesterase of the Hotdog-fold family is required for the biosynthesis of the naphthoquinone ring of vitamin K1. Proc Natl Acad Sci U S A 106:5599-603 (2009) doi:10.1073/pnas.0900738106
  Babujee L et al. The proteome map of spinach leaf peroxisomes indicates partial compartmentalization of phylloquinone (vitamin K1) biosynthesis in plant peroxisomes. J Exp Bot 61:1441-53 (2010) doi:10.1093/jxb/erq014
